Ligand: Lthyroxine (made or released through TPO)
Organism: Homo sapiens

Receptors in cell-cell communication lists:
THRB (Thyroid hormone receptor beta): listed by CellPhoneDB v5; ligand-receptor